A biosynthetic gene cluster
Organism: Micromonospora sp. HK160111 (NCBI taxon 1245497)
Biosynthetic class: PKS
Locus: MG018799.1
Annotation: completeness unknown, quality questionable.

Genes, in cluster order
mas1 (ATY46582.1; 505 aa, - strand): FAD-linked oxidase domain protein. predicted role: biosynthetic, additional
mas2 (ATY46583.1; 278 aa, - strand): shikimate dehydrogenase
mas3 (ATY46584.1; 771 aa, - strand): LuxR family transcriptional regulator. predicted role: regulatory
masN (ATY46585.1; 278 aa, + strand): kinase. predicted role: other
masG (ATY46586.1; 360 aa, - strand): aDHQ synthase. predicted role: biosynthetic, additional; domains DHQ_synthase
mas4 (ATY46587.1; 4935 aa, + strand): polyketide synthase. predicted role: biosynthetic; domain order CAL_domain - ACP - PKS_KS(Modular-KS) - PKS_AT - PKS_DH - PKS_ER - PKS_KR - ACP - PKS_KS(Modular-KS) - PKS_AT - PKS_DH - PKS_KR - PKS_PP - PKS_Docking_Cterm
mas5 (ATY46588.1; 307 aa, + strand): monooxygenase. predicted role: biosynthetic, additional
mas6 (ATY46589.1; 405 aa, + strand): acyltransferase. predicted role: biosynthetic, additional
mas7 (ATY46590.1; 406 aa, + strand): cytochrome P450. predicted role: biosynthetic, additional; domains p450
mas8 (ATY46591.1; 98 aa, + strand): ferredoxin
mas9 (ATY46592.1; 508 aa, - strand): monooxygenase FAD-binding protein. predicted role: biosynthetic, additional
mas10 (ATY46593.1; 260 aa, - strand): amide synthase
mas11 (ATY46594.1; 1033 aa, - strand): polyketide synthase. predicted role: biosynthetic; domain order PKS_KS(Modular-KS) - PKS_AT - PKS_PP
mas12 (ATY46595.1; 1773 aa, - strand): polyketide synthase. predicted role: biosynthetic; domain order PKS_Docking_Nterm - PKS_KS(Modular-KS) - PKS_AT - PKS_DH - PKS_KR - PKS_PP
mas13 (ATY46596.1; 873 aa, + strand): SARP regulator. predicted role: regulatory
mas14 (ATY46597.1; 307 aa, - strand): NADPH:quinone reductase. predicted role: biosynthetic, additional; domain order PKS_ER
mas15 (ATY46598.1; 396 aa, - strand): cytochrome P450. predicted role: biosynthetic, additional; domains p450
mas16 (ATY46599.1; 489 aa, - strand): drug resistance transporter. predicted role: transport
mas17 (ATY46600.1; 135 aa, + strand): HxlR family transcriptional regulator. predicted role: regulatory
masJ (ATY46601.1; 144 aa, - strand): aminoDHQ dehydratase
masK (ATY46602.1; 388 aa, + strand): AHBA synthase. predicted role: biosynthetic, additional; domain order Aminotran_1_2
masL (ATY46603.1; 356 aa, + strand): oxidoreductase. predicted role: biosynthetic, additional
masM (ATY46604.1; 221 aa, + strand): phosphatase. predicted role: biosynthetic, additional
masN_rename1 (ATY46605.1; 447 aa, - strand): aDAHP synthase
mas18 (ATY46606.1; 188 aa, + strand): type II thioesterase. predicted role: biosynthetic, additional; domain order Thioesterase
mas19 (ATY46607.1; 253 aa, - strand): putative phosphate acyltransferase. predicted role: biosynthetic, additional
mas20 (ATY46608.1; 197 aa, - strand): TetR family regulator. predicted role: regulatory

References: PMID 29412682

This cluster makes microansamycin A, microansamycin B, microansamycin C, microansamycin D and 5 more (MIBiG BGC0001666).

Compounds
microansamycin A: C17H21NO5, 319.3570 Da; class Cyclic polyketide, Polycyclic polyketide; moieties lactam; SMILES C[C@H]1C[C@H](O)[C@H]2CC[C@@H]3CC(C=C4[C@]3([C@@](C(N4)=O)(C)C1=O)O2)=O; structure evidence: NMR [PMID 29412682]; database ids pubchem:139591124, npatlas:NPA023909
microansamycin B: C17H21NO5, 319.4000 Da; class Cyclic polyketide, Polycyclic polyketide; SMILES C[C@H]1C[C@H]2[C@@H](O2)CC[C@@H]3CC(=O)C=C4[C@]3([C@](C1=O)(C(=O)N4)C)O; structure evidence: NMR [PMID 29412682]; database ids npatlas:NPA023910, pubchem:139591125
microansamycin C: C17H19NO5, 317.3400 Da; class Cyclic polyketide, Polycyclic polyketide; SMILES C[C@@H]1C[C@@H]2[C@H](CCC3=CC(=O)C=C4[C@]3(O2)[C@](C1=O)(C(=O)N4)C)O; structure evidence: NMR [PMID 29412682]; database ids npatlas:NPA023911, pubchem:139591126
microansamycin D: C17H21NO4, 303.3500 Da; class Cyclic polyketide, Polycyclic polyketide; SMILES CC1C(=O)/C(=C/C=CCC[C@@H]2C[C@@H](C=C(C2=O)NC1=O)O)/C; structure evidence: NMR [PMID 29412682]; database ids pubchem:139591127, npatlas:NPA023912
microansamycin E: C17H21NO5, 319.4000 Da; class Cyclic polyketide, Polycyclic polyketide; SMILES C[C@@H]1C[C@@H]2[C@H](CCC3=C(O2)C(=CC(=C3)O)NC(=O)[C@H](C1=O)C)O; structure evidence: NMR [PMID 29412682]; database ids pubchem:139591128, npatlas:NPA023913
microansamycin F: C17H19NO5, 317.3400 Da; class Cyclic polyketide, Polycyclic polyketide; SMILES CC1C(=O)/C(=C/[C@@H]2[C@H](CCC3=C(O2)C(=CC(=C3)O)NC1=O)O)/C; structure evidence: NMR [PMID 29412682]; database ids npatlas:NPA023914, pubchem:139591129
microansamycin G: C18H23NO6, 349.4000 Da; class Cyclic polyketide, Polycyclic polyketide; SMILES CCC(=O)C(=C[C@@H]1[C@H](CCC2=C(O1)C(=CC(=C2)O)NC(=O)CO)O)C; structure evidence: NMR [PMID 29412682]; database ids npatlas:NPA023915, pubchem:139591130
microansamycin H: C17H21NO6, 335.4000 Da; class Cyclic polyketide, Polycyclic polyketide; SMILES CCC(=O)NC1=CC(=CC2=C1O[C@@H]([C@H](CC2)O)C=C(C)C(=O)O)O; structure evidence: NMR [PMID 29412682]; database ids pubchem:139591131, npatlas:NPA023916
microansamycin I: C18H23NO3, 301.4000 Da; class Linear polyketide; SMILES CCC(=O)/C(=C/C=C/CCC1=CC(=CC(=C1)O)NC(=O)C)/C; structure evidence: NMR [PMID 29412682]; database ids pubchem:139591132, npatlas:NPA023917